tris(1,3-dichloro-2-propyl)phosphate
Phalacrocorax auritus, Comparative Toxicogenomics Database, MeSH C016805

Effects on cell and tissue processes:
- tris(1,3-dichloro-2-propyl)phosphate results in decreased cell population proliferation, in Embryo, Nonmammalian, Hepatocytes, Cells, Cultured (PMID 26894911)
- tris(1,3-dichloro-2-propyl)phosphate results in increased positive regulation of cell death, in Embryo, Nonmammalian, Hepatocytes, Cells, Cultured (PMID 30133003)
